TDO2 (Homo sapiens): relations recorded in Recon X
Pathway Commons derived these pairs by rule from the database's reactions. Any PMIDs belong to those reactions, and may not test the pair.

TDO2 catalyses a step that follows the step catalysed by ABCA1 [PMID 8666386, 14770309, 14770310]; BCKDHB [PMID 8666386]; HACD1 [PMID 8602861, 8661012, 8666386, 10395894, 10721716, 15489334]; HACD2 [PMID 8602861, 8661012, 8666386, 10395894, 10721716, 15489334]; SLC16A10 [PMID 8666386, 11827462]; SLC6A14 [PMID 8666386, 11133652, 12719981, 18195088]; SLC7A5 [PMID 8666386, 14770309, 14770310, 18027945, 18370401]; SLC7A6 [PMID 8666386, 14770309, 14770310]; TMEM91 [PMID 8666386].
TDO2 catalyses a step that precedes the step catalysed by KYNU [PMID 8666386].
TDO2 controls consumption of L-tryptophan [PMID 8666386].
TDO2 controls production of N-formyl-L-kynurenine [PMID 8666386].